Relations of Homo sapiens DVL3 in PhosphoSitePlus, through Pathway Commons

DVL3 has its phosphorylation controlled by CSNK1E [PMID 10517632, 10656974, 17244647, 23749302, 24993822, 27486244]; NEK2 [PMID 23186163, 24670416, 24993822, 25159151, 27486244].
DVL3 has its state changed by CSNK1E [PMID 10517632, 10535959, 10656974, 11425858, 11818547, 12556519 and 6 more].